EC 3.1.4.2: glycerophosphocholine phosphodiesterase (BRENDA) (part 1 of 2)
BRENDA pathways: degradation of aromatic, nitrogen containing compounds
KEGG pathways: Aminobenzoate degradation; Glycerophospholipid metabolism; Microbial metabolism in diverse environments
MetaCyc pathways: diethylphosphate degradation; paraoxon degradation; phosphatidylcholine resynthesis via glycerophosphocholine; phospholipid remodeling (phosphatidylethanolamine, yeast)

Protein in Rattus sp.: studied in [Clarke 1976, Anfuso 1995, Mitra 1994, Kwon 1995, Mitra 1992, Mitra 1991, Kanfer 1989, Spanner 1982, Abra 1976, Abra 1975, Lloyd-Davies 1972a, Lloyd-Davies 1972b, Baldwin 1969a, Baldwin 1969b, Baldwin 1968]
Natural substrates and products in Rattus sp.: sn-glycero 3-phosphorylcholine + H2O -> ? (cellular phosphatidylcholine catabolic pathway) [Clarke 1976, Anfuso 1995, Mitra 1994, Kwon 1995, Mitra 1992, Mitra 1991, Spanner 1982, Abra 1976, Abra 1975, Lloyd-Davies 1972a, Lloyd-Davies 1972b, Baldwin 1969a, Baldwin 1969b, Baldwin 1968]; sn-glycero 3-phosphorylethanolamine + H2O -> ? (cellular phosphatidyethanolamine catabolic pathway) [Clarke 1976, Anfuso 1995, Baldwin 1968]; sn-glycero 3-phosphorylcholine + H2O -> ? (produces glycolysable substrates that may shift the metabolic activity to the glycolytic pathway) [Mitra 1992]; sn-glycero 3-phosphorylcholine + H2O -> ? (maintenance to intracellular osmotic balance) [Kanfer 1989]; sn-glycero 3-phosphorylcholine + H2O -> ? (enzyme amount decreases in dietary choline deficiency) [Baldwin 1969b]
Substrates and products in Rattus sp.: glycerophosphocholine + H2O -> glycerol 1,2-cyclic phosphate + choline [Clarke 1976, Mitra 1994]; glycerophosphoethanolamine + H2O -> glycerol 1,2-cyclic phosphate + ethanolamine [Clarke 1976]; sn-glycero 3-phosphorylcholine + H2O -> sn-glycerol 3-phosphate + choline [Clarke 1976, Anfuso 1995, Kwon 1995, Mitra 1992, Mitra 1991, Kanfer 1989, Spanner 1982, Abra 1976, Abra 1975, Lloyd-Davies 1972a, Lloyd-Davies 1972b, Baldwin 1969a, Baldwin 1969b, Baldwin 1968]; sn-glycero 3-phosphorylethanolamine + H2O -> sn-glycerol 3-phosphate + ethanolamine [Clarke 1976, Anfuso 1995, Baldwin 1968]; sn-glycero 3-phosphorylcholine + H2O -> sn-glycerol 3-phosphate + choline (exclusive substrates) [Mitra 1994]
Metals and ions in Rattus sp.: Ca2+ (stimulation of glycero 3-phosphocholine breakdown, but decrease of glycerol 1,2-cyclic phosphate production) [Clarke 1976]; Mg2+ (stimulation of glycero 3-phosphocholine breakdown, but decrease of glycerol 1,2-cyclic phosphate production) [Clarke 1976]; Zn2+ (stimulation of glycero 3-phosphocholine breakdown, but decrease of glycerol 1,2-cyclic phosphate production) [Clarke 1976]; Ca2+ (6-fold activation at 5 mM, 2-fold activation at 0.1 mM with sigmoidal kinetic charactaristics) [Mitra 1994]; Mg2+ (2-fold activation at 0.05 mM) [Mitra 1994]; Ca2+ (activation at very low concentration) [Spanner 1982]; Ca2+ (fully restored activity if chelating agents used) [Abra 1976, Lloyd-Davies 1972a, Lloyd-Davies 1972b, Baldwin 1969a]; Cu2+ (activity restored if chelating agents used) [Lloyd-Davies 1972a, Lloyd-Davies 1972b]; Mg2+ (activity restored if chelating agents used) [Lloyd-Davies 1972a, Lloyd-Davies 1972b, Baldwin 1969a]; Mn2+ (activity restored if chelating agents used) [Lloyd-Davies 1972a, Baldwin 1969a]; Zn2+ (activity restored if chelating agents used) [Lloyd-Davies 1972a, Baldwin 1969a]; Ni2+ (restore activity if EDTA or EGTA used) [Lloyd-Davies 1972b]; Co2+ (restore activity if metal-binding agents used) [Baldwin 1969a]; Sr2+ (restore activity if metal-binding agents used) [Baldwin 1969a]
Activators (+) in Rattus sp.: activator protein 18.5 kDa (2fold increase of activation, co-purified with the enzyme) [Mitra 1994]; Calmodulin (activation, source: bovine) [Mitra 1994]; 17beta-estradiol (only in uterine responsive for estradiol) [Mitra 1991]
Inhibitors (-) in Rattus sp.: L-alpha-glycerol 3-phosphate (higher inhition than in Loligo pealei or Mustelus canis) [Anfuso 1995]; N-ethylmaleimide (higher inhibition than in Loligo pealei or Mustelus canis) [Anfuso 1995]; Zn2+ (higher inhibition than in Loligo pealei or Mustelus canis) [Anfuso 1995]; NaCl (cells grown in hyperosmotic media 50% inhibition after 2 h) [Kwon 1995]; Urea (cells grown in hyperosmotic media 70% inhibition after 2 h) [Kwon 1995]; nafoxidine (complete inhibition) [Mitra 1991]; EDTA (complete inhibition at 0.005 mM) [Spanner 1982]; EGTA [Spanner 1982, Lloyd-Davies 1972a]; EDTA [Abra 1976, Lloyd-Davies 1972a, Baldwin 1968]; EDTA (complete inhibition at 1 mM) [Lloyd-Davies 1972b]; EGTA (complete inhibition at 1 mM) [Lloyd-Davies 1972b]; metal-binding agents (complete inhibition by EDTA and EGTA, EDDA inhibits competitve, urea and increasing temperature potentiate inhibitory effect by EDTA) [Baldwin 1969a]; Zn2+ (non-competitive inhibition) [Baldwin 1969a]; choline [Baldwin 1968]; citrate (24% inhibition at 6 mM) [Baldwin 1968]; ethanolamine [Baldwin 1968]; N,N-dimethylethanolamine [Baldwin 1968]; N-Methylethanolamine [Baldwin 1968]; phosphate (71% inhibition at 6 mM) [Baldwin 1968]
KM in Rattus sp.: 5.7 mM for sn-glycero 3-phosphocholine [Anfuso 1995]; 0.35 mM for glycerophosphocholine (partially purified enzyme) [Mitra 1994]; 0.65 mM for glycerophosphocholine [Mitra 1994]; 0.6 mM for sn-glycero 3-phosphocholine [Abra 1976]; 0.95 mM for sn-glycero 3-phosphocholine [Lloyd-Davies 1972b]; 1.2 mM for sn-glycero 3-phosphorylcholine [Baldwin 1968]; 2.5 mM for sn-glycero 3-phosphorylethanolamine [Baldwin 1968]
Specific activity in Rattus sp.: 0.006 µmol/min/mg [Anfuso 1995]; 2.19 µmol/min/mg (partially purified enzyme) [Mitra 1994]; 4.57 µmol/min/mg (0.55 æM activator protein added) [Mitra 1994]; 5.72 µmol/min/mg (1.1 æM activator protein added) [Mitra 1994]; 0.1 µmol/min/mg (proestrous fluid purification) [Mitra 1991]; 0.763 µmol/min/mg (in vitro synthesis and purification of the enzyme) [Mitra 1991]; 0.046 µmol/min/mg (in renal medulla) [Kanfer 1989]; 0.089 µmol/min/mg (in renal cortex) [Kanfer 1989]; 0.005 µmol/min/mg [Spanner 1982]; 0.001 µmol/min/mg [Abra 1976]; 0.195 µmol/min/mg (freezing and thawing increases specific activity) [Baldwin 1968]
Localisation in Rattus sp.: extracellular [Mitra 1994]; extracellular (secreted into the medium) [Mitra 1992]; extracellular (during proestrous) [Mitra 1991]; plasma membrane (significant levels in neurons and glia) [Spanner 1982]; microsome (binding to the membrane) [Abra 1976]; cytosol (40% remains in the soluble fraction) [Lloyd-Davies 1972a]; plasma membrane (60% are colocalized with plasma membrane marker enzymes) [Lloyd-Davies 1972a]; cytosol [Lloyd-Davies 1972b]; lysosome [Lloyd-Davies 1972b]; microsome [Lloyd-Davies 1972b, Baldwin 1968]; nucleus [Lloyd-Davies 1972b]; plasma membrane [Lloyd-Davies 1972b]
Source tissue in Rattus sp.: renal cortex [Clarke 1976, Kanfer 1989]; brain [Anfuso 1995, Abra 1976, Abra 1975]; uterus [Mitra 1994, Mitra 1992, Mitra 1991]; brain (low activity) [Mitra 1991]; epithelium [Mitra 1991]; heart (low activity) [Mitra 1991]; intestine (considerable activity) [Mitra 1991]; kidney (considerable activity) [Mitra 1991]; liver (low activity) [Mitra 1991]; ovary (highest activity) [Mitra 1991]; skeletal muscle (low activity) [Mitra 1991]; renal medulla [Kanfer 1989]; forebrain [Spanner 1982]; liver [Lloyd-Davies 1972a, Lloyd-Davies 1972b]; kidney [Baldwin 1969a, Baldwin 1969b, Baldwin 1968]; lung [Baldwin 1968]; spleen [Baldwin 1968]
Post-translational modification in Rattus sp.: side-chain modification (N-acetylglucosamine, N-acetylgalactosamine) [Mitra 1991]
Subunits in Rattus sp.: dimer (alpha2, 2 * 60000-72000, sucrose density gradient centrifugation and SDS-PAGE) [Abra 1976]
Molecular weight in Rattus sp.: 30000 Da (SDS-PAGE and native PAGE analysis) [Mitra 1991]; 105000 Da (gel filtration) [Mitra 1991]; 72000 Da (sucrose density gradient centrifugation, SDS-PAGE analysis) [Abra 1976]
pH optimum in Rattus sp.: 9 (in glycine/NaOH buffer, above pH 9.0 in glycylglycine/NaOH buffer) [Clarke 1976]; 8-8.6 [Spanner 1982]; 8.9 [Abra 1976]; 8.5 [Lloyd-Davies 1972a]; 8.5-9 [Lloyd-Davies 1972b]; 9.3 [Baldwin 1968]
Thermal stability in Rattus sp.: 50 °C (10% inactivation after 5 min) [Baldwin 1968]
Organic solvents in Rattus sp.: Acetone (90% v/v, 50% loss of activity) [Baldwin 1968]; Ethanol (90% v/v, 80% loss of activity) [Baldwin 1968]; isopropanol (90% v/v, 24% loss of activity) [Baldwin 1968]; Methanol (70% v/v, complete denaturation) [Baldwin 1968]
Purification in Rattus sp.: 34-fold purification [Clarke 1976]; partial [Mitra 1994, Lloyd-Davies 1972b]; 37-fold purification [Mitra 1991]; 60-fold purification [Abra 1976]; partial, 17-fold purification [Baldwin 1968]
Names used in Rattus sp.: GroPChoPDE [Anfuso 1995]; GPC-PDE [Kwon 1995]; GPC diesterase [Mitra 1992]; GPC:choline phosphodiesterase [Kanfer 1989]; sn-glycero 3-phosphocholine diesterase [Abra 1976]

Protein in Klebsiella aerogenes: studied in [Jackson 2006, Ghanem 2007, Jackson 2007]
Natural substrates and products in Klebsiella aerogenes: glycero-3-phosphoethanolamine + H2O -> sn-glycerol-3-phosphate + ethanolamine (hydrolysis of the 3'-5' phosphodiester bond) [Jackson 2007]
Substrates and products in Klebsiella aerogenes: glycerophosphocholine + H2O -> sn-glycerol 3-phosphate + choline [Jackson 2006]; 1,2,2-trimethylpropyl methylphosphonate + H2O => 3,3-dimethylbutan-2-ol + methylphosphonate [Ghanem 2007]; 4-nitrophenyl ethylphosphonate + H2O => 4-nitrophenyl + ethylphosphonate [Ghanem 2007]; 4-nitrophenyl methylphosphonate + H2O => 4-nitrophenyl + methylphosphonate [Ghanem 2007]; 4-nitrophenyl phenyl phosphate + H2O => 4-nitrophenol + phenyl phosphate [Ghanem 2007]; 4-nitrophenyl phenyl phosphonate + H2O => 4-nitrophenol + phenyl phosphonate [Ghanem 2007]; 4-nitrophenylphosphate + H2O => 4-nitrophenol + phosphate [Ghanem 2007]; bis(4-nitrophenyl) phosphate + H2O => 4-nitrophenol + phosphate [Ghanem 2007]; diethyl phosphate + H2O => ethanol + ethyl phosphate [Ghanem 2007]; dimethyl 4-nitrophenyl phosphate + H2O => ? [Ghanem 2007]; dimethyl phosphate + H2O => methanol + methyl phosphate [Ghanem 2007]; ethyl 4-nitrophenyl phosphate + H2O => 4-nitrophenol + ethyl phosphate [Ghanem 2007]; ethyl demeton S -> ? [Ghanem 2007]; ethyl methyl 4-nitrophenyl phosphate + H2O => ? [Ghanem 2007]; ethyl methylphosphonate + H2O => ethanol + methylphosphonate [Ghanem 2007]; isobutyl methylphosphonate + H2O => isobutanol + methylphosphonate [Ghanem 2007]; isopropyl 4-nitrophenyl phosphate + H2O => 4-nitrophenol + isopropyl phosphate [Ghanem 2007]; isopropyl methylphosphonate + H2O => isopropanol + methylphosphonate [Ghanem 2007]; methyl 4-nitrophenyl phosphate + H2O => 4-nitrophenol + methyl phosphate [Ghanem 2007]; O-ethyl S-[2-(ethylsulfanyl)ethyl] hydrogen thiophosphate + H2O => ? [Ghanem 2007]; paraoxon + H2O => 4-nitrophenol + diethyl phosphate [Ghanem 2007]; phenyl methylphosphonate + H2O => phenol + methylphosphonate [Ghanem 2007]; S-[2-(ethylsulfanyl)ethyl] O,O-dimethyl thiophosphate + H2O => ? [Ghanem 2007]; S-[2-(ethylsulfanyl)ethyl] O-methyl hydrogen thiophosphate + H2O => ? [Ghanem 2007]; S-[2-[bis(1-methylethyl)amino]ethyl] O-ethyl hydrogen thiophosphate + H2O => ? [Ghanem 2007]; bis(p-nitro-phenyl)phosphate + H2O -> ? [Jackson 2007]; glycero-3-phosphoethanolamine + H2O -> sn-glycerol-3-phosphate + ethanolamine (also active on phosphomonoester, phosphodiester, phosphotriester and phosphorothiolate substrates) [Jackson 2007]
Metals and ions in Klebsiella aerogenes: Co2+ [Ghanem 2007, Jackson 2007]; Mn2+ (specific acitivity towards bis(4-nitrophenyl) phosphate is enhanced 4fold in presence of MnCl2) [Ghanem 2007]; Zn2+ (specific acitivity towards bis(4-nitrophenyl) phosphate is enhanced 2fold in presence of ZnCl2) [Ghanem 2007]; Zn2+ (activity of enzyme with Zn2+ 30 fold less than with Co2+ with substrate bis(p-nitro-phenyl)phosphate) [Jackson 2007]
KM in Klebsiella aerogenes: 0.06 mM for dimethyl phosphate [Ghanem 2007]; 0.4 mM for 4-nitrophenyl ethylphosphonate [Ghanem 2007]; 0.5 mM for diethyl phosphate [Ghanem 2007]; 0.74 mM for ethyl methylphosphonate [Ghanem 2007]; 0.9 mM for bis(4-nitrophenyl) phosphate [Ghanem 2007]; 0.9 mM for ethyl 4-nitrophenyl phosphate [Ghanem 2007]; 1.3 mM for 4-nitrophenyl methylphosphonate [Ghanem 2007]; 1.8 mM for 4-nitrophenyl phenyl phosphate [Ghanem 2007]; 2.6 mM for methyl 4-nitrophenyl phosphate [Ghanem 2007]; 3.3 mM for isobutyl methylphosphonate [Ghanem 2007]; 6.5 mM for isopropyl 4-nitrophenyl phosphate [Ghanem 2007]; 13 mM for 4-nitrophenyl phenyl phosphonate [Ghanem 2007]; 19 mM for isopropyl methylphosphonate [Ghanem 2007]
kcat in Klebsiella aerogenes: 0.001 s-1 for isopropyl methylphosphonate [Ghanem 2007]; 0.001 s-1 for isobutyl methylphosphonate [Ghanem 2007]; 0.0012 s-1 for ethyl methylphosphonate [Ghanem 2007]; 0.0012 s-1 for O-ethyl S-[2-(ethylsulfanyl)ethyl] hydrogen thiophosphate [Ghanem 2007]; 0.0031 s-1 for phenyl methylphosphonate [Ghanem 2007]; 0.005 s-1 for dimethyl phosphate [Ghanem 2007]; 0.0074 s-1 for diethyl phosphate [Ghanem 2007]; 0.5 s-1 for 4-nitrophenyl ethylphosphonate [Ghanem 2007]; 1 s-1 for isopropyl 4-nitrophenyl phosphate [Ghanem 2007]; 1.1 s-1 for S-[2-[bis(1-methylethyl)amino]ethyl] O-ethyl hydrogen thiophosphate [Ghanem 2007]; 1.6 s-1 for 4-nitrophenyl methylphosphonate [Ghanem 2007]; 2 s-1 for ethyl 4-nitrophenyl phosphate [Ghanem 2007]; 2.8 s-1 for 4-nitrophenyl phenyl phosphonate [Ghanem 2007]; 4 s-1 for 4-nitrophenyl phenyl phosphate [Ghanem 2007]; 6 s-1 for bis(4-nitrophenyl) phosphate [Ghanem 2007]; 7.3 s-1 for methyl 4-nitrophenyl phosphate [Ghanem 2007]
Subunits in Klebsiella aerogenes: dimer (homodimer) [Jackson 2006]; hexamer (three dimers stabilized by an inter-chain disulfide bond, alpha/beta-sandwich) [Jackson 2007]
Molecular weight in Klebsiella aerogenes: 30840 Da (calculated from amino acid-sequence) [Jackson 2006]; 31000 Da (determined by SDS-PAGE) [Jackson 2006, Ghanem 2007]; 30840 Da (calculated for one subunit) [Ghanem 2007]; 30800 Da (monomer) [Jackson 2007]; 185700 Da (electrospray ionisation mass spectrometry, under non-denaturing conditions, consistent with calculated mass of hexamer) [Jackson 2007]
pI in Klebsiella aerogenes: 5.45 (theoretical value) [Jackson 2006]
Crystal structure in Klebsiella aerogenes: in complex with Zn and Co as well as without metals in apo-form [Jackson 2006]
Cloning in Klebsiella aerogenes: expression in Escherichia coli [Jackson 2006, Ghanem 2007, Jackson 2007]
Purification in Klebsiella aerogenes: size exclusion column, anion-exchange column [Ghanem 2007]; gel filtration [Jackson 2007]
Application in Klebsiella aerogenes: biotechnology (efficient selection system for the identification of phosphotriesterase mutants with enhanced catalytic properties for selected organophosphate substrates) [Ghanem 2007]
Names used in Klebsiella aerogenes: glycerophosphodiesterase [Jackson 2006, Ghanem 2007, Jackson 2007]; GpdQ [Jackson 2006, Ghanem 2007, Jackson 2007]; metallo-glycerophosphodiesterase [Jackson 2006]

Protein in Mus musculus: studied in [Okazaki 2010]; Enpp6 (Q8BGN3) [Morita 2016]
Natural substrates and products in Mus musculus: sn-glycero-3-phosphocholine + H2O -> choline + sn-glycerol 3-phosphate [Okazaki 2010]; sn-glycero-3-phosphocholine + H2O -> choline + sn-glycerol 3-phosphate (specific substrate) [Morita 2016]
Substrates and products in Mus musculus: glycerophosphoethanolamine + H2O -> ? [Okazaki 2010]; the enzyme shows no significant activity with glycerophosphoglycerol, GroPIns, and glycerophosphoserine as substrates [Okazaki 2010]; sn-glycero-3-phosphocholine + H2O -> choline + sn-glycerol 3-phosphate [Morita 2016]
Metals and ions in Mus musculus: Mg2+ (activates, required) [Okazaki 2010]; no activation by Ca2+ [Okazaki 2010]; Zn2+ (the enzyme contains 2 Zn2+ ions) [Morita 2016]
Inhibitors (-) in Mus musculus: Cd2+ [Okazaki 2010]
Specific activity in Mus musculus: 2 µmol/min/mg (purified recombinant His-tagged GDE5, substrate is glycerophosphoethanolamine, pH 7.4, 37°C) [Okazaki 2010]
Function in Mus musculus: malfunction (GDE5 expression is reduced in atrophied skeletal muscles in mice and decreasing GDE5 abundance promotes myoblastic differentiation, suggesting that decreased GDE5 expression has a counter-regulatory effect on the progression of skeletal muscleatrophy. Transgenic mice specifically overexpressing GDE5DELTAC471 in skeletal muscle have less type II fiber-rich skeletal muscle mass. Forced expression of full-length GDE5 in cultured myoblasts suppresses myogenic differentiation. Transgenic mice specifically expressing GDE5DELTAC471 in skeletal muscle show less skeletal muscle mass, especially type II fiber-rich muscle) [Okazaki 2010]; physiological function (GDE5 selectively hydrolyzes glycerophosphocholine and controls skeletal muscle development. GDE5 negatively regulates skeletal muscle development even without GroPCho phosphodiesterase activity) [Okazaki 2010]; malfunction (enzyme-deficient mice exhibit fatty liver and hypomyelination) [Morita 2016]; metabolism (the enzyme participates in choline metabolism) [Morita 2016]
Localisation in Mus musculus: nucleus [Morita 2016]
Source tissue in Mus musculus: skeletal muscle [Okazaki 2010]; brain [Morita 2016]; heart [Morita 2016]; kidney [Morita 2016]; liver sinusoidal endothelial cell [Morita 2016]; lung [Morita 2016]; oligodendrocyte (developing oligodendrocytes) [Morita 2016]; spleen [Morita 2016]
Variants in Mus musculus: GDE5 RNAi gene silencing results in an increase in intracellular sn-glycero-3-phosphocholine levels. Construction of a truncated GDE5 construct, GDE5DELTAC471, which contains a GP-PDE sequence identified in other GP-PDEs but lacks GroPCho phosphodiesterase activity, and it shows a similar inhibitory effect on myogenic differentiation like the full-length enzyme, overview [Okazaki 2010]; C154A (the mutant enzyme shows severely reduced activity compared to the wild type enzyme) [Morita 2016]; C393A/C412S (the mutations do not affect enzyme activity) [Morita 2016]; E143A (the mutant enzyme shows about 50% reduced activity compared to the wild type enzyme) [Morita 2016]; E190A (the mutant enzyme shows severely reduced activity compared to the wild type enzyme) [Morita 2016]; S71A (the mutant enzyme is almost inactive) [Morita 2016]; S71T (inactive) [Morita 2016]; Y188A (the mutant enzyme shows severely reduced activity compared to the wild type enzyme) [Morita 2016]; Y72A (the mutant enzyme is almost inactive) [Morita 2016]; Y75A (the mutant enzyme shows severely reduced activity compared to the wild type enzyme) [Morita 2016]; Y75A/Y188A (inactive) [Morita 2016]
Subunits in Mus musculus: x * 81000, recombinant His6-tagged enzyme, SDS-PAGE [Okazaki 2010]; x * 50000, SDS-PAGE [Morita 2016]
Molecular weight in Mus musculus: 81000 Da (x * 81000, recombinant His6-tagged enzyme, SDS-PAGE) [Okazaki 2010]
pH optimum in Mus musculus: 7.4 (assay at) [Okazaki 2010]
Temperature optimum in Mus musculus: 37 °C (assay at) [Okazaki 2010]
Crystal structure in Mus musculus: C393A/C412S mutant apoenzyme in complex with sn-glycero-3-phosphocholine, vapor diffusion method, using 0.2 M NH4Cl, 0.1 M sodium acetate pH 5.0, 20% (w/v) PEG 6000 [Morita 2016]
Cloning in Mus musculus: expression of C-terminally His6-tagged enzyme in Spodoptera frugiperda Sf9 cells [Okazaki 2010]; expressed in HEK-293T cells [Morita 2016]
Purification in Mus musculus: recombinant C-terminally His6-tagged enzyme from Spodoptera frugiperda Sf9 cells by nickel affinity chromatography and gel filtration [Okazaki 2010]
Names used in Mus musculus: GDE5 [Okazaki 2010]; glycerophosphodiester phosphodiesterase [Okazaki 2010]; GP-PDE [Okazaki 2010]; GDE5 is an UgpQ-type GDE [Okazaki 2010]; choline-specific glycerophosphodiester-phosphodiesterase [Morita 2016]; ENPP6 [Morita 2016]

Protein in Bos taurus: studied in [Yuan 1994, Gregg 1981, Anfuso 2003]
Natural substrates and products in Bos taurus: sn-glycero 3-phosphorylcholine + H2O -> ? (cellular phosphatidylcholine catabolic pathway) [Yuan 1994]; physiological role of enzyme [Anfuso 2003]
Substrates and products in Bos taurus: p-nitrophenylphosphocholine + H2O -> p-nitrophenol + phosphocholine (product: single enzyme utilizing both glycerophosphocholine and p-nitrophenylphosphocholine as substrates) [Yuan 1994]; sn-glycero 3-phosphorylcholine + H2O -> sn-glycerol 3-phosphate + choline [Yuan 1994, Anfuso 2003]
Activators (+) in Bos taurus: Ca2+ [Anfuso 2003]; Cu2+ [Anfuso 2003]; Mg2+ [Anfuso 2003]; Zn2+ [Anfuso 2003]
Inhibitors (-) in Bos taurus: EDTA (at 1 mM, about 85% inhibition) [Anfuso 2003]; N-ethylmaleimide (at 3 mM, about 30% inhibition) [Anfuso 2003]; p-chloromercuribenzoate (at 0.1 mM, about 25% inhibition) [Anfuso 2003]
KM in Bos taurus: 0.22 mM for p-nitrophenylphosphocholine [Yuan 1994]; 0.23 mM for glycerophosphocholine [Yuan 1994]; 0.31 mM for sn-glycero 3-phosphorylcholine (pH 8.0, 37°C) [Anfuso 2003]
Specific activity in Bos taurus: 0.096 µmol/min/mg (for glycero 3-phosphocholine hydrolysis) [Yuan 1994]; 0.598 µmol/min/mg (for p-nitrophenylphosphocholine hydrolysis) [Yuan 1994]
Localisation in Bos taurus: microsome [Gregg 1981]; microsome (minority of enzymic activity) [Anfuso 2003]; plasma membrane (majority of enzymic activity) [Anfuso 2003]
Source tissue in Bos taurus: brain [Yuan 1994]; myelin membrane [Yuan 1994]; caudate nucleus [Gregg 1981]; brain (medium enzymic activity) [Anfuso 2003]; kidney (renal epithelial cell culture, low enzymic activity) [Anfuso 2003]; liver (medium enzymic activity) [Anfuso 2003]; retina (cultured retinal microcapillary pericytes, high enzymic activity) [Anfuso 2003]
Subunits in Bos taurus: monomer (1* 14000, SDS-PAGE) [Yuan 1994]
Molecular weight in Bos taurus: 14000 Da (SDS-PAGE and native PAGE analysis) [Yuan 1994]
pH optimum in Bos taurus: 10 (for glycerophosphorylcholine hydrolysis) [Yuan 1994]; 11 (for p-nitrophenylphosphocholine hydrolysis) [Yuan 1994]; 8.5 [Anfuso 2003]
Purification in Bos taurus: 80-99fold purification [Yuan 1994]

Protein in Homo sapiens: studied in [Ross 1995, Iorio 2010]; GDPD5 (Q8WTR4) [Marchan 2016]
Natural substrates and products in Homo sapiens: sn-glycero 3-phosphorylcholine + H2O -> ? (cellular phosphatidylcholine catabolic pathway) [Ross 1995]; sn-glycero 3-phosphorylethanolamine + H2O -> ? (cellular phosphatidyethanolamine catabolic pathway) [Ross 1995]; sn-glycero-3-phosphocholine + H2O -> choline + sn-glycerol 3-phosphate [Marchan 2016]
Substrates and products in Homo sapiens: sn-glycero 3-phosphorylcholine + H2O -> sn-glycerol 3-phosphate + choline (only found in autopsied tissue) [Ross 1995]; sn-glycero 3-phosphorylethanolamine + H2O -> sn-glycerol 3-phosphate + ethanolamine [Ross 1995]
Metals and ions in Homo sapiens: Ca2+ (activation at 5 mM) [Ross 1995]; Mg2+ (activation at 5 mM) [Ross 1995]
Inhibitors (-) in Homo sapiens: glycero 3-phosphorylethanolamine (45% inhibition of choline formation in equimolar ratio to glycerophosphorylcholine) [Ross 1995]
Function in Homo sapiens: malfunction (altered phosphatidylcholine metabolism in epithelial ovarian cancer cells leads to 2-4fold increased enzyme activity) [Iorio 2010]; physiological function (the enzyme drives tumor cell migration) [Marchan 2016]
Source tissue in Homo sapiens: temporal cortex [Ross 1995]; CABA I cell [Iorio 2010]; epithelial ovarian cancer cell (the cells show a 2-4fold activation of glycerophosphocholine-phosphodiesterase compared to control cells) [Iorio 2010]; IGROV-1 cell [Iorio 2010]; OVCAR-3 cell [Iorio 2010]; SKOV-3 cell [Iorio 2010]; breast cancer cell [Marchan 2016]; MCF-7 cell [Marchan 2016]; MDA-MB-231 cell [Marchan 2016]
pH optimum in Homo sapiens: 7 [Ross 1995]
Application in Homo sapiens: diagnostics (increased enzyme activity due to altered phosphatidylcholine metabolism in epithelial ovarian cancer cells can serve as diagnostic marker, overview) [Iorio 2010]; medicine (enzyme inhibition represents a targeting strategy in the treatment of breast cancer) [Marchan 2016]
Names used in Homo sapiens: glycerophosphodiesterase [Ross 1995]; GPC-PD [Ross 1995, Iorio 2010]; GPC-phosphodiesterase [Ross 1995]; glycerophosphocholine-phosphodiesterase [Iorio 2010]; EDI3 (isoform) [Marchan 2016]; GDE2 (isoform) [Marchan 2016]; GDPD5 [Marchan 2016]; GDPD6 [Marchan 2016]

Protein in Thermocrispum sp. RD004668: A0A0U4VTN7 [Matsumoto 2016]
Substrates and products in Thermocrispum sp. RD004668: choline lysoplasmalogen + H2O -> choline + 1-(1-alkenyl)-sn-glycero-3-phosphate (preferred substrate, i.e. 1-O-1'-(Z)-octadecenyl-2-hydroxy-sn-glycero-3-phosphocholine) [Matsumoto 2016]; ethanolamine lysoplasmalogen + H2O -> ethanolamine + 1-(1-alkenyl)-sn-glycero-3-phosphate (modest activity, i.e. 1-O-1'-(Z)-octadecenyl-2-hydroxy-sn-glycero-3-phosphoethanolamine) [Matsumoto 2016]
Metals and ions in Thermocrispum sp. RD004668: Al3+ (the enzyme is activated in the presence of Al3+) [Matsumoto 2016]; Ca2+ (the enzyme is activated in the presence of 0.5-10 mM Ca2+) [Matsumoto 2016]
Inhibitors (-) in Thermocrispum sp. RD004668: 1-stearoyl-2-hydroxy-sn-glycero-3-phosphate (89.8% residual activity at 4 mM) [Matsumoto 2016]; Al3+ (inhibited by more than 5 mM Al3+) [Matsumoto 2016]; EDTA (complete inhibition at 2 mM) [Matsumoto 2016]; L-alpha-lysophosphatidylcholine (60.7% residual activity at 4 mM) [Matsumoto 2016]; L-alpha-lysophosphatidylethanolamine (50.9% residual activity at 4 mM) [Matsumoto 2016]; Mg2+ (5.4% residual activity at 2 mM) [Matsumoto 2016]; glycerophosphocholine, CDP-choline, dithiothreitol, 2-mercaptoethanol, iodoacetamide, and phenylmethylsulfonyl fluoride have no effect on enzyme activity [Matsumoto 2016]; Triton X-100 (about 30% residual activity at 0.1% (v/v)) [Matsumoto 2016]
KM in Thermocrispum sp. RD004668: 0.0132 mM for choline lysoplasmalogen (at pH 8.0 and 50°C) [Matsumoto 2016]
kcat in Thermocrispum sp. RD004668: 70.6 s-1 for choline lysoplasmalogen (at pH 8.0 and 50°C) [Matsumoto 2016]
Variants in Thermocrispum sp. RD004668: A55D (the enzyme activity of the mutant is remarkably decreased compared with that of wild type enzyme) [Matsumoto 2016]; A55N (the enzyme activity of the mutant is remarkably decreased compared with that of wild type enzyme) [Matsumoto 2016]; E175A (inactive) [Matsumoto 2016]; F211A (the enzyme activity of the mutant is remarkably decreased compared with that of wild type enzyme) [Matsumoto 2016]; N56D (the enzyme activity of the mutant is remarkably decreased compared with that of wild type enzyme) [Matsumoto 2016]; N56Q (the enzyme activity of the mutant is remarkably decreased compared with that of wild type enzyme) [Matsumoto 2016]
Subunits in Thermocrispum sp. RD004668: x * 33452, calculated from amino acid sequence [Matsumoto 2016]
pH optimum in Thermocrispum sp. RD004668: 8 [Matsumoto 2016]
Temperature optimum in Thermocrispum sp. RD004668: 50 °C [Matsumoto 2016]
pI in Thermocrispum sp. RD004668: 5.6 (calculated from amino acid sequence) [Matsumoto 2016]
pH stability in Thermocrispum sp. RD004668: 4.1-9.8 (enzyme activity is maintained between pH 4.1 and 9.8 at 4°C for 4 h) [Matsumoto 2016]
Thermal stability in Thermocrispum sp. RD004668: 4-37 °C (the enzyme is stable between 4 and 37°C for 60 min at pH 8.0) [Matsumoto 2016]
Cloning in Thermocrispum sp. RD004668: expressed in Escherichia coli Shuffle T7 cells [Matsumoto 2016]
Purification in Thermocrispum sp. RD004668: ammonium sulfate precipitation, Resource Iso column chromatography, Mono Q column chromatography, PPG-600M column chromatography, Giga Cap Q-650M column chromatography, and Superdex 200 gel filtration [Matsumoto 2016]
Names used in Thermocrispum sp. RD004668: LyPls-PLD [Matsumoto 2016]; LyPls-specific PLD [Matsumoto 2016]; lysoplasmalogen-specific phospholipase D [Matsumoto 2016]

References:
[Clarke 1976] Clarke, N.; Dawson, R.M.C. Enzymic formation of glycerol 1:2-cyclic phosphate (1976), Biochem. J., 153, 745-747.
[Ross 1995] Ross, B.M.; Sherwin, A.L.; Kish, S.J. Multiple forms of the enzyme glycerophosphodiesterase are present in human brain (1995), Lipids, 30, 1075-1081.
[Anfuso 1995] Anfuso, C.D.; Sipione S.; Lupo, G.; Alberghina, M. Evolutionary comparison of enzyme activities of phosphatidylcholine metabolism in the nervous system of an invertebrate (Loligo pealei), lower vertebrate (Mustelus canis) and the rat (1995), Comp. Biochem. Physiol. B, 112, 493-501.
[Mitra 1994] Mitra, Y.; Chowdhury, M. Ca2+ dependent activation of rat uterine glycerylphosphorylcholine diesterase: Presence of a positive modulator protein in uterine secretion (1994), Mol. Cell. Biochem., 139, 101-108.
[Kwon 1995] Kwon, E.D.; Zablocki, K.; Jung, K.Y.; Peters, E.M.; Gaarcia-perez, A.; Burg, M.B. Osmoregulation of GPC:choline phosphodiesterase in MDCK cells: different effects of urea and NaCl (1995), Am. J. Physiol., 269, C35-C41.
[Yuan 1994] Yuan, J.; Kanfer, J.N. Purification and properties of a glycerophosphocholine phosphodiesterase from bovine brain myelin (1994), Neurochem. Res., 19, 43-48.
[Mitra 1992] Mitra, J.; Chowdhury, M. Glycerylphosphorylcholine (GPC) diesterase related alterations in the oxygen consumption profile of rat spermatozoa in differing functional states (1992), Int. J. Androl., 15, 345-354.
[Mitra 1991] Mitra, J.; Chowdhury, M Purification and characterization of rat uterine glycerylphosphorylcholine diesterase and its tissue-specific induction by 17-beta-estradiol (1991), Endocrinology, 129, 1147-1154.
[Kanfer 1989] Kanfer, J.N.; McCartney, D.G. GPC phosphodiesterase and phosphomonoesterase activities of renal cortex and medulla of control, antdiuresis and diuresis rats (1989), FEBS Lett., 257, 348-350.
[Spanner 1982] Spanner, S.; Ansell, G.B. Activation of glycerophosphocholine phosphodiesterase in rat forebrain by Ca2+ (1982), Biochem. J., 208, 845-850.
[Gregg 1981] Gregg, M.R.; Spanner, S.; Ansell, G.B Muscarinic receptor binding sites in the synaptosomal and microsomal fractions of bovine caudate nucleus (1981), Biochem. Soc. Trans., 9, 416-417.
[Abra 1976] Abra, R.M.; Quinn, P.J. Some characteristics of sn-glycero 3-phosphocholine diesterases from rat brain (1976), Biochim. Biophys. Acta, 431, 631-639.
[Abra 1975] Abra, R.M.; Quinn, P.J. A novel pathway for phosphatidylcholine catabolism in rat brain homogenates (1975), Biochim. Biophys. Acta, 380, 436-441.
[Lloyd-Davies 1972a] Lloyd-Davies, K.A.; Michell, R.H.; Coleman, R. Glycerylphosphorylcholine phosphodiesterase in rat liver plasma membranes (1972), Biochem. J., 127, 36.
[Lloyd-Davies 1972b] Lloyd-Davies, K.A.; Michell, R.H.; Coleman, R. Glycerylphosphorylcholine phosphodiesterase in rat liver (1972), Biochem. J., 127, 357-368.
[Baldwin 1969a] Baldwin, J.J.; Lanes, P.; Cornatzer, W.E. Glycerylphosphorylcholine diesterase: Effects of metal-binding agents (1969), Arch. Biochem. Biophys., 133, 224-232.
[Baldwin 1969b] Baldwin, J.J.; Cornatzer, W.E. Glycerylphosphorylcholine diesterase: Effects of dietary choline deficiency (1969), Biochim. Biophys. Acta, 176, 193-195.
[Baldwin 1968] Baldwin, J.J.; Cornatzer, W.E. Rat kidney glycerylphosphorylcholine diesterase (1968), Biochim. Biophys. Acta, 164, 195-204.
[Anfuso 2003] Anfuso, C.D.; Sipione, S.; Lupo, G.; Ragusa, N.; Alberghina, M. Characterization of glycerophosphocholine phosphodiesterase activity and phosphatidylcholine biosynthesis in cultured retinal microcapillary pericytes. Effect of adenosine and endothelin-1 (2003), Lipids, 38, 45-52.
[Jackson 2006] Jackson, C.J.; Carr, P.D.; Kim, H.K.; Liu, J.W.; Ollis, D.L. The purification, crystallization and preliminary diffraction of a glycerophosphodiesterase from Enterobacter aerogenes (2006), Acta Crystallogr. Sect. F, 62, 659-661.
[Ghanem 2007] Ghanem, E.; Li, Y.; Xu, C.; Raushel, F.M. Characterization of a phosphodiesterase capable of hydrolyzing EA 2192, the most toxic degradation product of the nerve agent VX (2007), Biochemistry, 46, 9032-9040.
[Jackson 2007] Jackson, C.J.; Carr, P.D.; Liu, J.W.; Watt, S.J.; Beck, J.L.; Ollis, D.L. The structure and function of a novel glycerophosphodiesterase from Enterobacter aerogenes (2007), J. Mol. Biol., 367, 1047-1062.
[Iorio 2010] Iorio, E.; Ricci, A.; Bagnoli, M.; Pisanu, M.E.; Castellano, G.; Di Vito, M.; Venturini, E.; Glunde, K.; Bhujwalla, Z.M.; Mezzanzanica, D.; Canevari, S.; Podo, F. Activation of phosphatidylcholine cycle enzymes in human epithelial ovarian cancer cells (2010), Cancer Res., 70, 2126-2135.
[Okazaki 2010] Okazaki, Y.; Ohshima, N.; Yoshizawa, I.; Kamei, Y.; Mariggio, S.; Okamoto, K.; Maeda, M.; Nogusa, Y.; Fujioka, Y.; Izumi, T.; Ogawa, Y.; Shiro, Y.; Wada, M.; Kato, N.; Corda, D.; Yanaka, N. A novel glycerophosphodiester phosphodiesterase, GDE5, controls skeletal muscle development via a non-enzymatic mechanism (2010), J. Biol. Chem., 285, 27652-27663.
[Marchan 2016] Marchan, R. GDPD5, a choline-generating enzyme and its novel role in tumor cell migration (2016), Arch. Toxicol., 90, 3143-3144 .
[Matsumoto 2016] Matsumoto, Y.; Kashiwabara, N.; Oyama, T.; Murayama, K.; Matsumoto, H.; Sakasegawa, S.; Sugimori, D. Molecular cloning, heterologous expression, and enzymatic characterization of lysoplasmalogen-specific phospholipase D from Thermocrispum sp. (2016), FEBS Open Bio, 6, 1113-1130 .
[Morita 2016] Morita, J.; Kano, K.; Kato, K.; Takita, H.; Sakagami, H.; Yamamoto, Y.; Mihara, E.; Ueda, H.; Sato, T.; Tokuyama, H.; Arai, H.; Asou, H.; Takagi, J.; Ishitani, R.; Nishimasu, H.; Nureki, O.; Aoki, J. Structure and biological function of ENPP6, a choline-specific glycerophosphodiester-phosphodiesterase (2016), Sci. Rep., 6, 20995 .